Plrg1 (MGI:MGI:1858197)
GO-CAM causal activity model. Organism: Mus musculus.

Annotated activities:
- Plrg1 acts causally upstream of or within protein localization to nucleus (primary input Cdc5l) [PMID 19307306]
- Plrg1 acts causally upstream of or within positive regulation of G1/S transition of mitotic cell cycle [PMID 19307306]
- Plrg1 has no recorded molecular function [GO_REF:0000015]